# PF-4800567
Type: synthetic organic

Targets:
casein kinase 1 delta [CSNK1D] (inhibitor, inhibition; pIC50 6.2; human; PMID 19458106)
casein kinase 1 epsilon [CSNK1E] (inhibitor, inhibition, selective; pIC50 7.5; human; PMID 19458106)